MNXR109731: 2-formylbenzoate:NAD+ oxidoreductase

Reaction: NADH + phthalate + 2 H(+) = 2-formylbenzoate + NAD(+) + H2O
Mass and charge balanced.
EC numbers: 1.2.1.78 (2-formylbenzoate dehydrogenase)

The same reaction in each source database:
- KEGG R05643 (2-formylbenzoate:NAD+ oxidoreductase): 2-Carboxybenzaldehyde + NAD+ + H2O <=> Phthalate + NADH + H+
- MetaCyc RXN-11184: 2-formylbenzoate + NAD+ + H2O = phthalate + NADH + 2 H+
- Rhea 27298: 2-formylbenzoate + NAD(+) + H2O = phthalate + NADH + 2 H(+)
- ModelSEED rxn03915 (2-formylbenzoate:NAD+ oxidoreductase; 2-carboxybenzaldehyde dehydrogenase; 2-formylbenzoate dehydrogenase; 2CBAL dehydrogenase; PhdK; R05643): H2O + NAD + o-Formylbenzoic acid = NADH + 2 H+ + Phthalate
